MNXR162367: Protein synthesis LLA for lactis v2

Reaction: Protein for biomass Lactis specific v1 + 2000 GDP + 49 a tRNACys + 306 ADP + 55 a tRNAGln + 87 a tRNAAla + 10 a tRNAGly + 47 tRNAAsn + 43 a tRNAPro + 30 a tRNATyr + 42 a tRNAArg + 47 tRNAasp + 40 a tRNAPhe + 8 a tRNATrp + 18 a tRNAHis + 58 a tRNAIle + 88 a tRNALeu + 56 a tRNALys + 20 elongator tRNAMet + 66 a tRNAThr + 73 a tRNAVal + 55 a tRNAglu + 59 a tRNAser + 2306 phosphate = 2000 GTP + 306 ATP + 49 L-Cysteinyl-tRNA(Cys) + 47 L-Aspartyl-tRNA(Asp) + 55 L-Glutamyl-tRNA(Glu) + 43 L-Prolyl-tRNA(Pro) + 88 L-Leucyl-tRNA(Leu) + 47 L-Asparaginyl-tRNA(Asn) + 10 Glycyl-tRNA(Gly) + 40 L-Phenylalanyl-tRNA(Phe) + 8 L-Tryptophanyl-tRNA(Trp) + 55 L-Glutaminyl-tRNA(Gln) + 87 L-Alanyl-tRNA(Ala) + 30 L-Tyrosyl-tRNA(Tyr) + 18 L-Histidyl-tRNA(His) + 58 L-Isoleucyl-tRNA(Ile) + 42 L-Arginyl-tRNA(Arg) + 66 L-Threonyl-tRNA(Thr) + 56 L-Lysine-tRNA (Lys) + 73 L-Valyl-tRNA(Val) + 20 L-Methionyl-tRNA (Met) + 59 L-Seryl-tRNA(Ser) + 2306 H2O
Not balanced or not checked.
Compounds:
- Protein for biomass Lactis specific v1 (MNXM1092427; biggM:PROT_LLA)
- GDP (MNXM1103285; chebi:58189), C10H12N5O11P2, charge -3, SMILES NC1=NC2=C(N=CN2[C@@H]2O[C@H](COP(=O)([O-])OP(=O)([O-])[O-])[C@@H](O)[C@H]2O)C(=O)N1
- a tRNACys (MNXM162355; metacycM:CYS-tRNAs), C28H34N11O21P3*, charge -3, SMILES [*]OP(=O)([O-])OC[C@H]1O[C@@H](N2C=CC(N)=NC2=O)[C@H](O)[C@@H]1OP(=O)([O-])OC[C@H]1O[C@@H](N2C=CC(N)=NC2=O)[C@H](O)[C@@H]1OP(=O)([O-])OC[C@H]1O[C@@H](N2C=NC3=C(N)N=CN=C32)[C@H](O)[C@@H]1O
- ADP (MNXM40333; chebi:456216), C10H12N5O10P2, charge -3, SMILES NC1=NC=NC2=C1N=CN2[C@@H]1O[C@H](COP(=O)([O-])OP(=O)([O-])[O-])[C@@H](O)[C@H]1O
- a tRNAGln (MNXM71; metacycM:GLN-tRNAs), C28H34N11O21P3*, charge -3, SMILES [*]OP(=O)([O-])OC[C@H]1O[C@@H](N2C=CC(N)=NC2=O)[C@H](O)[C@@H]1OP(=O)([O-])OC[C@H]1O[C@@H](N2C=CC(N)=NC2=O)[C@H](O)[C@@H]1OP(=O)([O-])OC[C@H]1O[C@@H](N2C=NC3=C(N)N=CN=C32)[C@H](O)[C@@H]1O
- a tRNAAla (MNXM89576; metacycM:ALA-tRNAs), C28H34N11O21P3*, charge -3, SMILES [*]OP(=O)([O-])OC[C@H]1O[C@@H](N2C=CC(N)=NC2=O)[C@H](O)[C@@H]1OP(=O)([O-])OC[C@H]1O[C@@H](N2C=CC(N)=NC2=O)[C@H](O)[C@@H]1OP(=O)([O-])OC[C@H]1O[C@@H](N2C=NC3=C(N)N=CN=C32)[C@H](O)[C@@H]1O
- a tRNAGly (MNXM90340; metacycM:GLY-tRNAs), C28H34N11O21P3*, charge -3, SMILES [*]OP(=O)([O-])OC[C@H]1O[C@@H](N2C=CC(N)=NC2=O)[C@H](O)[C@@H]1OP(=O)([O-])OC[C@H]1O[C@@H](N2C=CC(N)=NC2=O)[C@H](O)[C@@H]1OP(=O)([O-])OC[C@H]1O[C@@H](N2C=NC3=C(N)N=CN=C32)[C@H](O)[C@@H]1O
- tRNAAsn (MNXM90665; metacycM:ASN-tRNAs), C28H34N11O21P3*, charge -3, SMILES [*]OP(=O)([O-])OC[C@H]1O[C@@H](N2C=CC(N)=NC2=O)[C@H](O)[C@@H]1OP(=O)([O-])OC[C@H]1O[C@@H](N2C=CC(N)=NC2=O)[C@H](O)[C@@H]1OP(=O)([O-])OC[C@H]1O[C@@H](N2C=NC3=C(N)N=CN=C32)[C@H](O)[C@@H]1O
- a tRNAPro (MNXM90667; metacycM:PRO-tRNAs), C28H34N11O21P3*, charge -3, SMILES [*]OP(=O)([O-])OC[C@H]1O[C@@H](N2C=CC(N)=NC2=O)[C@H](O)[C@@H]1OP(=O)([O-])OC[C@H]1O[C@@H](N2C=CC(N)=NC2=O)[C@H](O)[C@@H]1OP(=O)([O-])OC[C@H]1O[C@@H](N2C=NC3=C(N)N=CN=C32)[C@H](O)[C@@H]1O
- a tRNATyr (MNXM90668; metacycM:TYR-tRNAs), C28H34N11O21P3*, charge -3, SMILES [*]OP(=O)([O-])OC[C@H]1O[C@@H](N2C=CC(N)=NC2=O)[C@H](O)[C@@H]1OP(=O)([O-])OC[C@H]1O[C@@H](N2C=CC(N)=NC2=O)[C@H](O)[C@@H]1OP(=O)([O-])OC[C@H]1O[C@@H](N2C=NC3=C(N)N=CN=C32)[C@H](O)[C@@H]1O
- a tRNAArg (MNXM90751; metacycM:ARG-tRNAs), C28H34N11O21P3*, charge -3, SMILES [*]OP(=O)([O-])OC[C@H]1O[C@@H](N2C=CC(N)=NC2=O)[C@H](O)[C@@H]1OP(=O)([O-])OC[C@H]1O[C@@H](N2C=CC(N)=NC2=O)[C@H](O)[C@@H]1OP(=O)([O-])OC[C@H]1O[C@@H](N2C=NC3=C(N)N=CN=C32)[C@H](O)[C@@H]1O
- tRNAasp (MNXM90752; metacycM:ASP-tRNAs), C28H34N11O21P3*, charge -3, SMILES [*]OP(=O)([O-])OC[C@H]1O[C@@H](N2C=CC(N)=NC2=O)[C@H](O)[C@@H]1OP(=O)([O-])OC[C@H]1O[C@@H](N2C=CC(N)=NC2=O)[C@H](O)[C@@H]1OP(=O)([O-])OC[C@H]1O[C@@H](N2C=NC3=C(N)N=CN=C32)[C@H](O)[C@@H]1O
- a tRNAPhe (MNXM90753; metacycM:PHE-tRNAs), C28H34N11O21P3*, charge -3, SMILES [*]OP(=O)([O-])OC[C@H]1O[C@@H](N2C=CC(N)=NC2=O)[C@H](O)[C@@H]1OP(=O)([O-])OC[C@H]1O[C@@H](N2C=CC(N)=NC2=O)[C@H](O)[C@@H]1OP(=O)([O-])OC[C@H]1O[C@@H](N2C=NC3=C(N)N=CN=C32)[C@H](O)[C@@H]1O
- a tRNATrp (MNXM90755; metacycM:TRP-tRNAs), C28H34N11O21P3*, charge -3, SMILES [*]OP(=O)([O-])OC[C@H]1O[C@@H](N2C=CC(N)=NC2=O)[C@H](O)[C@@H]1OP(=O)([O-])OC[C@H]1O[C@@H](N2C=CC(N)=NC2=O)[C@H](O)[C@@H]1OP(=O)([O-])OC[C@H]1O[C@@H](N2C=NC3=C(N)N=CN=C32)[C@H](O)[C@@H]1O
- a tRNAHis (MNXM90878; metacycM:HIS-tRNAs), C28H34N11O21P3*, charge -3, SMILES [*]OP(=O)([O-])OC[C@H]1O[C@@H](N2C=CC(N)=NC2=O)[C@H](O)[C@@H]1OP(=O)([O-])OC[C@H]1O[C@@H](N2C=CC(N)=NC2=O)[C@H](O)[C@@H]1OP(=O)([O-])OC[C@H]1O[C@@H](N2C=NC3=C(N)N=CN=C32)[C@H](O)[C@@H]1O
- a tRNAIle (MNXM90879; metacycM:ILE-tRNAs), C28H34N11O21P3*, charge -3, SMILES [*]OP(=O)([O-])OC[C@H]1O[C@@H](N2C=CC(N)=NC2=O)[C@H](O)[C@@H]1OP(=O)([O-])OC[C@H]1O[C@@H](N2C=CC(N)=NC2=O)[C@H](O)[C@@H]1OP(=O)([O-])OC[C@H]1O[C@@H](N2C=NC3=C(N)N=CN=C32)[C@H](O)[C@@H]1O
- a tRNALeu (MNXM90880; metacycM:LEU-tRNAs), C28H34N11O21P3*, charge -3, SMILES [*]OP(=O)([O-])OC[C@H]1O[C@@H](N2C=CC(N)=NC2=O)[C@H](O)[C@@H]1OP(=O)([O-])OC[C@H]1O[C@@H](N2C=CC(N)=NC2=O)[C@H](O)[C@@H]1OP(=O)([O-])OC[C@H]1O[C@@H](N2C=NC3=C(N)N=CN=C32)[C@H](O)[C@@H]1O
- a tRNALys (MNXM90881; metacycM:LYS-tRNAs), C28H34N11O21P3*, charge -3, SMILES [*]OP(=O)([O-])OC[C@H]1O[C@@H](N2C=CC(N)=NC2=O)[C@H](O)[C@@H]1OP(=O)([O-])OC[C@H]1O[C@@H](N2C=CC(N)=NC2=O)[C@H](O)[C@@H]1OP(=O)([O-])OC[C@H]1O[C@@H](N2C=NC3=C(N)N=CN=C32)[C@H](O)[C@@H]1O
- elongator tRNAMet (MNXM90882; metacycM:Elongation-tRNAMet), C28H34N11O21P3*, charge -3, SMILES [*]OP(=O)([O-])OC[C@H]1O[C@@H](N2C=CC(N)=NC2=O)[C@H](O)[C@@H]1OP(=O)([O-])OC[C@H]1O[C@@H](N2C=CC(N)=NC2=O)[C@H](O)[C@@H]1OP(=O)([O-])OC[C@H]1O[C@@H](N2C=NC3=C(N)N=CN=C32)[C@H](O)[C@@H]1O
- a tRNAThr (MNXM90883; metacycM:THR-tRNAs), C28H34N11O21P3*, charge -3, SMILES [*]OP(=O)([O-])OC[C@H]1O[C@@H](N2C=CC(N)=NC2=O)[C@H](O)[C@@H]1OP(=O)([O-])OC[C@H]1O[C@@H](N2C=CC(N)=NC2=O)[C@H](O)[C@@H]1OP(=O)([O-])OC[C@H]1O[C@@H](N2C=NC3=C(N)N=CN=C32)[C@H](O)[C@@H]1O
- a tRNAVal (MNXM90885; metacycM:VAL-tRNAs), C28H34N11O21P3*, charge -3, SMILES [*]OP(=O)([O-])OC[C@H]1O[C@@H](N2C=CC(N)=NC2=O)[C@H](O)[C@@H]1OP(=O)([O-])OC[C@H]1O[C@@H](N2C=CC(N)=NC2=O)[C@H](O)[C@@H]1OP(=O)([O-])OC[C@H]1O[C@@H](N2C=NC3=C(N)N=CN=C32)[C@H](O)[C@@H]1O
- a tRNAglu (MNXM90886; metacycM:GLT-tRNAs), C28H34N11O21P3*, charge -3, SMILES [*]OP(=O)([O-])OC[C@H]1O[C@@H](N2C=CC(N)=NC2=O)[C@H](O)[C@@H]1OP(=O)([O-])OC[C@H]1O[C@@H](N2C=CC(N)=NC2=O)[C@H](O)[C@@H]1OP(=O)([O-])OC[C@H]1O[C@@H](N2C=NC3=C(N)N=CN=C32)[C@H](O)[C@@H]1O
- a tRNAser (MNXM91028; metacycM:SER-tRNAs), C28H34N11O21P3*, charge -3, SMILES [*]OP(=O)([O-])OC[C@H]1O[C@@H](N2C=CC(N)=NC2=O)[C@H](O)[C@@H]1OP(=O)([O-])OC[C@H]1O[C@@H](N2C=CC(N)=NC2=O)[C@H](O)[C@@H]1OP(=O)([O-])OC[C@H]1O[C@@H](N2C=NC3=C(N)N=CN=C32)[C@H](O)[C@@H]1O
- phosphate (MNXM9; chebi:43474), HO4P, charge -2, SMILES [H]OP(=O)([O-])[O-]
- GTP (MNXM1103553; chebi:37565), C10H12N5O14P3, charge -4, SMILES NC1=NC2=C(N=CN2[C@@H]2O[C@H](COP(=O)([O-])OP(=O)([O-])OP(=O)([O-])[O-])[C@@H](O)[C@H]2O)C(=O)N1
- ATP (MNXM3; chebi:30616), C10H12N5O13P3, charge -4, SMILES NC1=NC=NC2=C1N=CN2[C@@H]1O[C@H](COP(=O)([O-])OP(=O)([O-])OP(=O)([O-])[O-])[C@@H](O)[C@H]1O
- L-Cysteinyl-tRNA(Cys) (MNXM729658; biggM:cystrna), C13H17N6O4S*, charge 0, SMILES [*]CC1OC(N2C=NC3=C2N=CN=C3N)C(OC(=O)C(N)CS)C1O
- L-Aspartyl-tRNA(Asp) (MNXM730163; biggM:asptrna), C14H17N6O6*, charge 0, SMILES [*]CC1OC(N2C=NC3=C2N=CN=C3N)C(OC(=O)C([NH3+])CC(=O)[O-])C1O
- L-Glutamyl-tRNA(Glu) (MNXM731032; biggM:glutrna), C15H19N6O6*, charge 0, SMILES [*]CC1OC(N2C=NC3=C2N=CN=C3N)C(OC(=O)C([NH3+])CCC(=O)[O-])C1O
- L-Prolyl-tRNA(Pro) (MNXM732982; biggM:protrna), C15H20N6O4*, charge 1, SMILES [*]CC1OC(N2C=NC3=C2N=CN=C3N)C(OC(=O)C2CCC[NH2+]2)C1O
- L-Leucyl-tRNA(Leu) (MNXM739505; biggM:leutrna), C16H24N6O4*, charge 1, SMILES [*]CC1OC(N2C=NC3=C2N=CN=C3N)C(OC(=O)C([NH3+])CC(C)C)C1O
- L-Asparaginyl-tRNA(Asn) (MNXM741177; biggM:asntrna), C14H19N7O5*, charge 1, SMILES [*]CC1OC(N2C=NC3=C2N=CN=C3N)C(OC(=O)C([NH3+])CC(N)=O)C1O
- Glycyl-tRNA(Gly) (MNXM741182; biggM:glytrna), C12H15N6O4*, charge 0, SMILES [*]CC1OC(N2C=NC3=C2N=CN=C3N)C(OC(=O)CN)C1O
- L-Phenylalanyl-tRNA(Phe) (MNXM741195; biggM:phetrna), C19H21N6O4*, charge 0, SMILES [*]CC1OC(N2C=NC3=C2N=CN=C3N)C(OC(=O)C(N)CC2=CC=CC=C2)C1O
- L-Tryptophanyl-tRNA(Trp) (MNXM741200; biggM:trptrna), C21H22N7O4*, charge 0, SMILES [*]CC1OC(N2C=NC3=C2N=CN=C3N)C(OC(=O)C(N)CC2=CNC3=C2C=CC=C3)C1O
- L-Glutaminyl-tRNA(Gln) (MNXM741205; biggM:glntrna), C15H21N7O5*, charge 1, SMILES [*]CC1OC(N2C=NC3=C2N=CN=C3N)C(OC(=O)C([NH3+])CCC(N)=O)C1O
- L-Alanyl-tRNA(Ala) (MNXM741209; biggM:alatrna), C13H18N6O4*, charge 1, SMILES [*]CC1OC(N2C=NC3=C2N=CN=C3N)C(OC(=O)C(C)[NH3+])C1O
- L-Tyrosyl-tRNA(Tyr) (MNXM741214; biggM:tyrtrna), C19H21N6O5*, charge 0, SMILES [*]CC1OC(N2C=NC3=C2N=CN=C3N)C(OC(=O)C(N)CC2=CC=C(O)C=C2)C1O
- L-Histidyl-tRNA(His) (MNXM741219; biggM:histrna), C16H19N8O4*, charge 0, SMILES [*]CC1OC(N2C=NC3=C2N=CN=C3N)C(OC(=O)C(N)CC2=CN=CN2)C1O
- L-Isoleucyl-tRNA(Ile) (MNXM741224; biggM:iletrna), C16H24N6O4*, charge 1, SMILES [*]CC1OC(N2C=NC3=C2N=CN=C3N)C(OC(=O)C([NH3+])C(C)CC)C1O
- L-Arginyl-tRNA(Arg) (MNXM741229; biggM:argtrna), C16H26N9O4*, charge 2, SMILES [*]CC1OC(N2C=NC3=C2N=CN=C3N)C(OC(=O)C([NH3+])CCCNC(N)=[NH2+])C1O
- L-Threonyl-tRNA(Thr) (MNXM741234; biggM:thrtrna), C14H19N6O5*, charge 0, SMILES [*]CC1OC(N2C=NC3=C2N=CN=C3N)C(OC(=O)C(N)C(C)O)C1O
- L-Lysine-tRNA (Lys) (MNXM741241; biggM:lystrna), C16H26N7O4*, charge 2, SMILES [*]CC1OC(N2C=NC3=C2N=CN=C3N)C(OC(=O)C([NH3+])CCCC[NH3+])C1O
- L-Valyl-tRNA(Val) (MNXM741266; biggM:valtrna), C15H22N6O4*, charge 1, SMILES [*]CC1OC(N2C=NC3=C2N=CN=C3N)C(OC(=O)C([NH3+])C(C)C)C1O
- L-Methionyl-tRNA (Met) (MNXM741322; biggM:mettrna), C15H22N6O4S*, charge 1, SMILES [*]CC1OC(N2C=NC3=C2N=CN=C3N)C(OC(=O)C([NH3+])CCSC)C1O
- L-Seryl-tRNA(Ser) (MNXM741350; biggM:sertrna), C13H17N6O5*, charge 0, SMILES [*]CC1OC(N2C=NC3=C2N=CN=C3N)C(OC(=O)C(N)CO)C1O
- H2O (WATER; mnx:WATER), H2O, charge 0, SMILES [H]O[H]

The same reaction in each source database:
- BiGG PROTS_LLA_v2 (Protein synthesis LLA for lactis v2): 0.306 ADP C10H12N5O10P2 + 2 GDP C10H12N5O11P2 + 2.306 H+ + 2.306 Phosphate + 0.087 TRNA(Ala) + 0.042 TRNA(Arg) + 0.047 TRNA Asn  C10H17O10PR2 + 0.047 TRNA(Asp) + 0.049 TRNA(Cys) + 0.055 TRNA(Gln) + 0.055 TRNA (Glu) + 0.01 TRNA(Gly) + 0.018 TRNA(His) + 0.058 TRNA(Ile) + 0.088 TRNA(Leu) + 0.056 TRNA(Lys) + 0.02 TRNA(Met) + 0.04 TRNA(Phe) + 0.043 TRNA(Pro) + 0.059 TRNA(Ser) + 0.066 TRNA(Thr) + 0.008 TRNA(Trp) + 0.03 TRNA(Tyr) + 0.073 TRNA(Val) + 0.001 Protein for biomass  Lactis specific  v1 = 0.087 L-Alanyl-tRNA(Ala) + 0.042 L-Arginyl-tRNA(Arg) + 0.047 L-Asparaginyl-tRNA(Asn) + 0.047 L-Aspartyl-tRNA(Asp) + 0.306 ATP C10H12N5O13P3 + 0.049 L-Cysteinyl-tRNA(Cys) + 0.055 L-Glutaminyl-tRNA(Gln) + 0.055 L-Glutamyl-tRNA(Glu) + 0.01 Glycyl-tRNA(Gly) + 2 GTP C10H12N5O14P3 + 2.306 H2O H2O + 0.018 L-Histidyl-tRNA(His) + 0.058 L-Isoleucyl-tRNA(Ile) + 0.088 L-Leucyl-tRNA(Leu) + 0.056 L-Lysine-tRNA (Lys) + 0.02 L-Methionyl-tRNA (Met) + 0.04 L-Phenylalanyl-tRNA(Phe) + 0.043 L-Prolyl-tRNA(Pro) + 0.059 L-Seryl-tRNA(Ser) + 0.066 L-Threonyl-tRNA(Thr) + 0.008 L-Tryptophanyl-tRNA(Trp) + 0.03 L-Tyrosyl-tRNA(Tyr) + 0.073 L-Valyl-tRNA(Val)
